A human disease entry

[Genes]
* KIF11 (kinesin family member 11)

The disease described above: Microcephaly with or without chorioretinopathy, lymphedema, or mental retardation
KEGG disease H01876
Also called: Microcephaly, lymphedema, chorioretinal dysplasia (MLCRD) syndrome; Chorioretinal dysplasia, microcephaly, and mental retardation (CDMMR) syndrome
Category: Congenital malformation

Microcephaly with or without chorioretinopathy, lymphoedema, or mental retardation (MCLMR) is a rare autosomal dominant or sporadic condition characterised by variable expression of microcephaly, eye problems including chorioretinopathy, congenital lymphoedema of the lower limbs, and mild-to-moderate intellectual disability. Historically, MCLMR was divided into two distinct entities: microcephaly, lymphedema, chorioretinal dysplasia (MLCRD) syndrome, and chorioretinal dysplasia, microcephaly, and mental retardation (CDMMR) syndrome. Recently, heterozygous mutations in KIF11, a gene encoding a critical spindle motor protein of the Kinesin family, have been reported in individuals with MLCRD, and in individuals with CDMMR. This finding is suggestive of a single clinically variable spectrum.

[Parent group]
* Microcephaly syndrome

[Classification]
* Human diseases in ICD-11 classification > 20 Developmental anomalies > Multiple developmental anomalies or syndromes > LD20  Syndromes with central nervous system anomalies as a major feature

[Cross-references]
* ICD-11: LD20.2
* MeSH: C537711
* OMIM: 152950

[References]
* Feingold M and Bartoshesky L. Microcephaly, lymphedema, and chorioretinal dysplasia: a distinct syndrome? Am J Med Genet 43:1030-1 (1992) PMID:1415329
* Fryns JP et al. On the nosology of the "primary true microcephaly, chorioretinal dysplasia, lymphoedema" association. Clin Genet 48:131-3 (1995) PMID:8556819
* Jones GE et al. Microcephaly with or without chorioretinopathy, lymphoedema, or mental retardation (MCLMR): review of phenotype associated with KIF11 mutations. Eur J Hum Genet 22:881-7 (2014) doi:10.1038/ejhg.2013.263
* Schlogel MJ et al. No evidence of locus heterogeneity in familial microcephaly with or without chorioretinopathy, lymphedema, or mental retardation syndrome. Orphanet J Rare Dis 10:52 (2015) doi:10.1186/s13023-015-0271-4
* Mirzaa GM et al. Congenital microcephaly and chorioretinopathy due to de novo heterozygous KIF11 mutations: five novel mutations and review of the literature. Am J Med Genet A 164A:2879-86 (2014) doi:10.1002/ajmg.a.36707
* Ostergaard P et al. Mutations in KIF11 cause autosomal-dominant microcephaly variably associated with congenital lymphedema and chorioretinopathy. Am J Hum Genet 90:356-62 (2012) doi:10.1016/j.ajhg.2011.12.018
